# Lysine regulon

Organism: Pasteurella multocida subsp. multocida str. Pm70
Source: RegPrecise 3
Regulator type: RNA regulatory element
Size: 1 genes in 1 operons
Method: comparative genomics reconstruction; positions are relative to the first gene's start codon

Regulated operons:
Operon lysW
  Element: CTACTTGTGTAGAGG... at -266 (score 131.6)
  lysW (PM0871): Predicted lysine transporter, NhaC family

Biological process: Lysine biosynthesis
Effector: Lysine
Regulator family: RF00168
Regulog: Lysine - Pasteurellales
